alpha-methyl-3,4-methylene-dioxyhydrocinnamic aldehyde
Homo sapiens, Comparative Toxicogenomics Database, MeSH C512486

Interactions in context:
- GNA15 protein results in increased susceptibility to alpha-methyl-3,4-methylene-dioxyhydrocinnamic aldehyde (PMID 15598656)
- [GNA15 protein results in increased susceptibility to alpha-methyl-3,4-methylene-dioxyhydrocinnamic aldehyde] which results in increased activity of OR1A1B protein (PMID 15598656)
- GNAL protein results in increased susceptibility to alpha-methyl-3,4-methylene-dioxyhydrocinnamic aldehyde (PMID 15598656)
- [GNAL protein results in increased susceptibility to alpha-methyl-3,4-methylene-dioxyhydrocinnamic aldehyde] which results in increased activity of OR1A1B protein (PMID 15598656)
